Relations of Homo sapiens OR51G2 in Comparative Toxicogenomics Database, through Pathway Commons
Gene-to-gene relations here were derived automatically, often by joining two papers through a shared chemical. They need not mean that one gene acts on the other.

OR51G2 is affected by CGP 52608 [PMID 28238834]; aflatoxin B1 [PMID 27153756].
OR51G2 is in a complex with RORA.